microRNA: hsa-miR-3611
Species: Mus musculus
Database: miRTarBase
Content: experimentally tested microRNA to target interactions; genes are those of the organism named

Weak evidence from HITS-CLIP聽, PMID 24038734 (1):
Map1b
